Glutathione biosynthesis in Buchnera aphidicola subsp. Acyrthosiphon pisum (strain 5A)

Class: Sulfur metabolism

Sub-pathway: glutathione from L-cysteine and L-glutamate
Step 1 of 2: Glutamate--cysteine ligase, gene gshA (BUAP5A_400), UniProt B8D9I8, EC 6.3.2.2
  L-cysteine + L-glutamate + ATP = gamma-L-glutamyl-L-cysteine + ADP + phosphate + H(+) [RHEA:13285]
  Evidence for the pathway: by sequence model
